ribosyldihydronicotinamide dehydrogenase (quinone)
EC 1.10.5.1
Class: Oxidoreductases > Acting on diphenols and related substances as donors > With a quinone or related compound as acceptor
Systematic name: 1-(beta-D-ribofuranosyl)-1,4-dihydronicotinamide:quinone oxidoreductase
Also called: NRH:quinone oxidoreductase 2; NQO2; NAD(P)H:quinone oxidoreductase-2 (misleading); QR2; quinone reductase 2; N-ribosyldihydronicotinamide dehydrogenase (quinone); NAD(P)H:quinone oxidoreductase2 (misleading)

[Reaction]
- 1-(beta-D-ribofuranosyl)-1,4-dihydronicotinamide + a quinone = 1-(beta-D-ribofuranosyl)nicotinamide + a quinol

[Reactions in KEGG]
- 1-(beta-D-Ribofuranosyl)-1,4-dihydronicotinamide + Quinone <=> Nicotinamide-beta-riboside + Hydroquinone (R07361)

[Substrates]
- 1-(beta-D-ribofuranosyl)-1,4-dihydronicotinamide; quinone

[Products]
- 1-(beta-D-ribofuranosyl)nicotinamide; quinol

[Comment]
- A flavoprotein. Unlike EC 1.6.5.2, NAD(P)H dehydrogenase (quinone), this quinone reductase cannot use NADH or NADPH; instead it uses N-ribosyl- and N-alkyldihydronicotinamides. Polycyclic aromatic hydrocarbons, such as benz[a]anthracene, and the estrogens 17beta-estradiol and diethylstilbestrol are potent inhibitors, but dicoumarol is only a very weak inhibitor [2]. This enzyme can catalyse both 2-electron and 4-electron reductions, but one-electron acceptors, such as potassium ferricyanide, cannot be reduced [3].

[Orthologs]
- ribosyldihydronicotinamide dehydrogenase (quinone) (NQO2, K08071): human NQO2

[History]
- EC 1.10.5.1 created 2005 as EC 1.10.99.2, transferred 2015 to EC 1.10.5.1

[References]
- LIAO S et al. Purification and properties of a flavoprotein catalyzing the oxidation of reduced ribosyl nicotinamide. J Biol Chem 237:2981-7 (1962) PMID:14465018
- Zhao Q et al. Unexpected genetic and structural relationships of a long-forgotten flavoenzyme to NAD(P)H:quinone reductase (DT-diaphorase) Proc Natl Acad Sci U S A 94:1669-74 (1997) PMID:9050836
- Wu K et al. Catalytic properties of NAD(P)H:quinone oxidoreductase-2 (NQO2), a dihydronicotinamide riboside dependent oxidoreductase. Arch Biochem Biophys 347:221-8 (1997) PMID:9367528
- Jaiswal AK. Human NAD(P)H:quinone oxidoreductase2. Gene structure, activity, and tissue-specific expression. J Biol Chem 269:14502-8 (1994) PMID:8182056
